VanR regulon
Caulobacter crescentus CB15, RegPrecise 3

Biological process: Vanillate utilization
Effector: Vanillate
Regulator family: GntR/Others
Regulator locus tag: CC2392
Regulog: VanR - Caulobacterales
Regulator type: Transcription factor
Regulation mode: repressor
Size: 3 genes in 2 operons
Method: comparative genomics reconstruction; positions are relative to the first gene's start codon

Regulated operons:
- vanA-vanB. Sites: ATTGGATCCAAT at -98 (score 5.5); ATTGGATCCAAT at -59 (score 5.5). Genes: vanA (CC2393): Vanillate O-demethylase oxygenase subunit (EC 1.14.13.82); vanB (CC2394): Vanillate O-demethylase oxidoreductase (EC 1.14.13.-).
- vanR. Sites: ATTGGATCCAAT at -94 (score 5.5); ATTGGATCCAAT at -55 (score 5.5). Genes: vanR (CC2392): Transcriptional regulator for ferulate or vanillate catabolism, GntR family.
